3-deacetyl-3-vinylbacteriochlorophyllide a (cpd41198) in ModelSEED biochemistry

formula C35H35MgN4O5, charge -1; SMILES C=Cc1c(C)c2[n]3c1C=C1[C@H](C)[C@@H](CC)C4=[N+]1[Mg-2]31[n]3c(c(C)c5c3=C(C3=[N+]1C(=C2)[C@@H](C)[C@@H]3CCC(=O)[O-])C(C(=O)OC)C5=O)=C4; InChIKey IPWLOHGOSGSUNK-DZLVPIMDSA-N

ChEBI 83373

Formed in:
- 3-deacetyl-3-(1-hydroxyethyl)bacteriochlorophyllide a <=> H2O + 3-deacetyl-3-vinylbacteriochlorophyllide a (rxn52687)
Consumed in:
- ADP + Phosphate + 3-deacetyl-3-vinylbacteriochlorophyllide a + 2 oxidized [2Fe-2S]-[ferredoxin] <=> H2O + ATP + H+ + chlorophyllide a + 2 reduced [2Fe-2S]-[ferredoxin] (rxn50597)